RANBP1: pathway-derived functional interactions
Reactome functional interaction network. Organism: Homo sapiens.

- RANBP1 acts on [activation, predicted] KPNB1.
- RANBP1 acts on [activation, same complex, shared input] RAN, XPO1.
- RANBP1 acts on [activation] KPNA2, NUTF2.
- RANBP1 is acted on by [expression control] STAT1.
- RANBP1 is functionally linked, without direction, to [same reaction] RANGAP1.